Regulon: PerR regulon
Organism: Bacteroides eggerthii DSM 20697
Source: RegPrecise 3
Regulator type: Transcription factor
Regulation mode: repressor
Size: 9 genes in 4 operons
Method: comparative genomics reconstruction; positions are relative to the first gene's start codon
Biological process: Peroxide stress response; Oxidative stress response
Effector: Hydrogen peroxide
Regulator family: FUR
Regulator locus tag: BACEGG_01512
Regulog: PerR - Bacteroidaceae

Regulated operons:
- BT1211-cydA-cydB. Site: ATATTTGTAATGATTATAATTTG at -30 (score 6.2). Genes: BT1211 (BACEGG_02389): hypothetical protein; cydA (BACEGG_02390): Cytochrome d ubiquinol oxidase subunit I (EC 1.10.3.-); cydB (BACEGG_02391): Cytochrome d ubiquinol oxidase subunit II (EC 1.10.3.-).
- ftn. Site: ATATTTGTAATCATTTCAATTTA at -39 (score 6.3). Genes: ftn (BACEGG_01676): Ferritin.
- acn-icd-gltA. Site: TAATTTGTAATCTTTACAATATT at -48 (score 6.1). Genes: acn (BACEGG_00294): Aconitate hydratase (EC 4.2.1.3); icd (BACEGG_00295): Isocitrate dehydrogenase [NADP] (EC 1.1.1.42); gltA (BACEGG_00296): Citrate synthase (si) (EC 2.3.3.1).
- perR-rbr. Site: AAAAATGTAATTATTACAAGTTT at -37 (score 6.6). Genes: perR (BACEGG_01512): Peroxide stress regulator PerR, Fur family; rbr (BACEGG_01511): Rubrerythrin.
